Reaction: acryloyl-CoA + 4 H(+) + H2O = lactoyl-CoA
Mass and charge balanced.
Compounds:
- acryloyl-CoA (MNXM1364005; chebi:57367), C24H34N7O17P3S, charge -4, SMILES C=CC(=O)SCCNC(=O)CCNC(=O)[C@H](O)C(C)(C)COP(=O)([O-])OP(=O)([O-])OC[C@H]1O[C@@H](N2C=NC3=C2N=CN=C3N)[C@H](O)[C@@H]1OP(=O)([O-])[O-]
- H(+) (MNXM1; mnx:PROTON), H, charge 1, SMILES [H+]
- H2O (WATER; mnx:WATER), H2O, charge 0, SMILES [H]O[H]
- lactoyl-CoA (MNXM726793; chebi:15529), C24H40N7O18P3S, charge 0, SMILES CC(O)C(=O)SCCNC(=O)CCNC(=O)[C@H](O)C(C)(C)COP(=O)(O)OP(=O)(O)OC[C@H]1O[C@@H](N2C=NC3=C2N=CN=C3N)[C@H](O)[C@@H]1OP(=O)(O)O

The same reaction in each source database:
- KEGG: Lactoyl-CoA <=> Propenoyl-CoA + H2O
- ModelSEED: Lactoyl-CoAs = H2O + Acrylyl-CoA
- VMH: Lactoyl-CoA => Water + acryloyl-CoA(4-)

Names: lactoyl-CoA hydro-lyase; lactoyl-CoA dehydratase; RXN-9986.c; acrylyl coenzyme A hydratase; lactoyl coenzyme A dehydratase; lactoyl-CoA hydro-lyase (acryloyl-CoA-forming); lactyl CoA dehydratase; lactyl-coenzyme A dehydrase
EC numbers: 4.2.1.54 (lactoyl-CoA dehydratase)
Source identifiers: KEGG R02963, ModelSEED rxn25961, VMH LACCOAD
MetaNetX MNXR145414
